A compound

Properties
  Formula: C18H22O4
  Exact mass: 302.1518
  Mol weight: 302.36

Name of this compound: Arnebinone
KEGG compound C10302

Cross-references
  CAS: 87255-09-2
  PubChem: 12488
  ChEBI: 2828
  KNApSAcK: C00002795
  NIKKAJI: J438.809G
